OptFlux repository model iOD907: Glutathione metabolism and Pentose phosphate pathway
Organism: Kluyveromyces lactis NRRL Y-1140
2 reactions and 2 genes.

1. R02736 C3 (beta-D-Glucose6-phosphate+NADP+=>D-Glucono-1,5-lactone6-phosphate+NADPH+H+) (00424), EC 1.1.1.49
   C01172_beta-D-Glucose 6-phosphate_C6H13O9P + C00006 NADP+ -> C00005 NADPH + C00080 H+ + C01236_D-Glucono-1,5-lactone 6-phosphate_C6H11O9P  (cytoplasmic)
   Genes: ZWF_KLLA0D19855g

2. R01528 C3 (6-Phospho-D-gluconate+NADP+=>D-Ribulose5-phosphate+CO2+NADPH+H+) (00459), EC 1.1.1.44
   C00006 NADP+ + C00345 6-Phospho-D-gluconate -> C00011 CO2 + C00005 NADPH + C00080 H+ + C00199_D-Ribulose 5-phosphate_C5H11O8P  (cytoplasmic)
   Genes: GND1_KLULA_KLLA0A09339g